EC 1.13.11.82: 8'-apo-carotenoid 13,14-cleaving dioxygenase

Reaction catalysed:
- all-trans-8'-apo-beta-carotenal + O2 = 2,6-dimethyldeca-2,4,6,8-tetraenedial + 13-apo-beta-carotenone
Comments:
- Isolated from the bacterium Novosphingobium aromaticivorans.
- It is less active with 4'-apo-beta-carotenal and gamma-carotene.
Class: Oxidoreductases (EC 1.-.-.-) > Acting on single donors with incorporation of molecular oxygen (oxygenases). The oxygen incorporated need not be derived from O2 (EC 1.13.-.-) > With incorporation of two atoms of oxygen (EC 1.13.11.-)
Rhea reactions: all-trans-8'-apo-beta-carotenal + O2 = 2,6-dimethyldeca-2,4,6,8-tetraenedial + 13-apo-beta-carotenone (RHEA:36043)
Cofactors recorded on its proteins: Fe(2+) (1)

Swiss-Prot proteins (1 in 1 organisms):
- Novosphingobium aromaticivorans (strain ATCC 700278 / DSM 12444 / CCUG 56034 / CIP 105152 / NBRC 16084 / F199): Saro_3580 (A4XES9)
